Curated chemical-gene interactions, Comparative Toxicogenomics Database
Organism: Gallus gallus

Interactions in context:
- the compound inhibits the reaction [[6-fluorotestosterone co-treated with Norgestrel] binds to and results in increased activity of AR protein] (PMID 33049310)
- the compound binds to and results in decreased activity of ESR1 protein (PMID 33049310)

Compound: acetochlor (MeSH C043377)
